BioModels MODEL0911231713: Guyton1972_HeartHypertrophy

Publication: PMID 4334846

This a model from the article:
Circulation: overall regulation.
Guyton AC, Coleman TG, Granger HJ. Annu Rev Physiol 1972;34:13-46 4334846 ,
Abstract:
No abstract available
This model was taken from the CellML repository and automatically converted to SBML.
The original model was: Guyton AC, Coleman TG, Granger HJ. (2008) - version02
The original CellML model was created by:
Terkildsen, Jonna,
The University of Auckland
Auckland Bioengineering Institute


Rules and equations
- d(HPL)/dt = ((PA * QAO / (500 * HSL))^Z13 - HPL) / 57600
- d(HPR)/dt = ((PPA * QAO / (75 * HSR))^Z13 - HPR) / 57600
- d(HMD1)/dt = DHM / tu
- DHM = (POT - 10) * DHDTR
- HMD = {1 if HMD1 > 1; otherwise HMD1}

Parameters
QAO = 5.00707; PA = 103.525; POT = 35.1148; PPA = 15.6376; HPL = 1.00163; HPR = 1.00237; HMD1 = 1; HSL = 1; Z13 = 0.625; HSR = 1; DHDTR = 0.05; tu (time_unit) = 1 time